# compound 7b [Haftchenary et al., 2013]
Type: synthetic organic

Targets:
protein tyrosine phosphatase non-receptor type 1 [PTPN1] (inhibitor, inhibition; pIC50 5.3; human)
RTP Type S [PTPRS] (inhibitor, inhibition; pIC50 5.4; human)